# Sweet hydrangea leaf (JP18)
KEGG drug D06680
Also called: Powdered sweet hydrangea leaf (JP18); Sweet hydrangea leaf (TN)

Properties:
- Source: Hydrangea macrophylla
- Component: d-Phyllodulcin, Phyllodulcin-8-O-beta-D-glucose, Thunberinol A,B,C,F, Phyllodulcin monomethylether, Hydrangea-glucoside A, B, C

Efficacy:
- Antibacterial, Antioxidant

Classification:
- Therapeutic category of drugs in Japan > 5  Crude drugs and Chinese medicine formulations > 51  Crude drugs > 510  Crude drugs > 5100  Crude drugs
- Risk category of Japanese OTC drugs > Third-class OTC drugs > Crude drugs > Sweet hydrangea leaf
- Crude drugs > Dicot plants: asterids > Hydrangeaceae (hydrangea family)
- Drugs listed in the Japanese Pharmacopoeia > Crude drugs

Comment:
- Hydrangeaceae (hydrangea family) Sweet hydrangea leaf
- Therapeutic category: 5100
- Product: D06680<JP>

Cross-references:
- PubChem: 47208331
- » Japanese version   » Back
